Type: synthetic organic

Targets:
- ADAMTS4 [ADAMTS4] (inhibitor, inhibition, selective; pIC50 8.9; human; PMID 21536437)
- ADAMTS5 [ADAMTS5] (inhibitor, inhibition; pIC50 7.7; human; PMID 21536437)

Ligand: compound 15c [PMID: 21536437]